Caption: In ClueGO, metabolic pathways were predicted from KEGG as a network with the terms of the enriched pathways visualized using Cytoscape’s ClueGo/CluePedia plugin where several proteins share common functions. The size of the nodes corresponds to the importance of the metabolic pathway.
Paper: Functional Prediction of Biological Profile During Eutrophication in Marine Environment. Yousra Sbaoui, et al. Bioinform Biol Insights. 2022;16:11779322211063993. PMC8744080, F5
Pathway figure: Functional Prediction of Biological Profile During Eutrophication in Marine Environment
